Candidate Homo sapiens genes, from OCR of the figure and alias matching: AR, TRAF6, TRAF2, TRAF5, TRA, IK

Caption: TRAF6 and TRAF2/5 signaling pathways. (a) The endogenous TRAF6 and TRAF2/5 signaling pathways and post-translational modifications. (b) The presence of the psoriatic arthritis-associated single-nucleotide polymorphism (SNP) (rs33980500) could affect the proteins downstream of Act1. The decrease in TRAF6 binding could result in an increase in the TRAF2/5 signaling pathway and this in turn may lead to increased CXCL1 mRNA and protein expression. Act1, nuclear factor-kappa-B activator 1; ASF, alternative splicing factor; IKK, IkB kinase; IL-17, interleukin-17; IL-17R, interleukin-17 receptor; NF-κB, nuclear factor-kappa-B; TAB, transforming growth factor-beta-activated kinase 1 (TAK1)-binding protein; TAK1, transforming growth factor-beta-activated kinase 1; TRAF6, tumor necrosis factor receptor-associated factor 6.
Paper: New insight into the functions of the interleukin-17 receptor adaptor protein Act1 in psoriatic arthritis. Matthew S Doyle, et al. Arthritis Res Ther. 2012;14(5):226-226. PMC3580541, Figure 5
Pathway figure: TRAF6 and TRAF2/5 signaling pathways
